# cg2910 regulon

Organism: Corynebacterium glutamicum ATCC 13032
Source: CoryneRegNet 7

Activated targets (6):
- cg3323: site acctgatcgatcaagc and aattgatcgatcaagc, experimental, PMID 24377418
Operon starting at cg0044
  - cg0044: experimental, PMID 24377418
  - cg0045: experimental, PMID 24377418
  - cg0046: site actgaatcaataaaga, experimental, PMID 24377418
- cg3210: site accgcatcaatcaaga, experimental, PMID 24377418
- cg3195: site acaggatccatccagt, experimental, PMID 24377418

Repressed targets (3):
- cg0534: site acatggtcactaaagc and agtttccgtgtcaact, experimental, PMID 24377418
- menE (cg0533): experimental, PMID 24377418
- cg1421: site acttgacgtgtcaagt, experimental, PMID 24377418
